Pentose phosphate pathway in Corynebacterium glutamicum ATCC 13032
Subsystem of iCW773R, a genome-scale metabolic model of Corynebacterium glutamicum ATCC 13032. It holds 8 reactions and 7 genes.
The model file names no subsystems; reactions are grouped by the subsystem or pathway that their identifiers have in BiGG, VMH, KEGG or MetaCyc, so a group may be only a fragment of its pathway.

- D-Glucose 6-phosphate + NADP+ <=> 6-phospho-D-glucono-1,5-lactone + H+ + NADPH in the cytosol. glucose 6-phosphate dehydrogenase (EC 1.1.1.49), encoded by Cgl1576.
- 6-phospho-D-glucono-1,5-lactone + H2O => 6-Phospho-D-gluconate + H+ in the cytosol. 6-phosphogluconolactonase (EC 3.1.1.31), encoded by pgl [Cgl1578].
- 6-Phospho-D-gluconate + NADP+ => CO2 + NADPH + D-Ribulose 5-phosphate in the cytosol. phosphogluconate dehydrogenase (EC 1.1.1.44), encoded by Cgl1452.
- D-Ribulose 5-phosphate <=> D-Xylulose 5-phosphate in the cytosol. ribulose 5-phosphate 3-epimerase (EC 5.1.3.1), encoded by rpe [Cgl1598].
- alpha-D-Ribose 5-phosphate + D-Xylulose 5-phosphate <=> Glyceraldehyde 3-phosphate + Sedoheptulose 7-phosphate in the cytosol. transketolase (EC 2.2.1.1), encoded by Cgl1574.
- Glyceraldehyde 3-phosphate + Sedoheptulose 7-phosphate <=> D-Erythrose 4-phosphate + D-Fructose 6-phosphate in the cytosol. transaldolase (EC 2.2.1.2), encoded by tal [Cgl1575].
- D-Erythrose 4-phosphate + D-Xylulose 5-phosphate <=> D-Fructose 6-phosphate + Glyceraldehyde 3-phosphate in the cytosol. transketolase (EC 2.2.1.2), encoded by tal [Cgl1575].
- alpha-D-Ribose 5-phosphate <=> D-Ribulose 5-phosphate in the cytosol. ribose-5-phosphate isomerase (EC 5.3.1.6), encoded by CGL_RS12005 [Cgl2423].

Genes: Cgl1576, Cgl1452, pgl, rpe, CGL_RS12005, tal, Cgl1574